ModelSEED biochemistry: compounds

chenodeoxycholoyl-24-O-(beta-D-glucuronate) (cpd37622): formula C30H47O10, charge -1; SMILES C[C@H](CCC(=O)O[C@@H]1O[C@H](C(=O)[O-])[C@@H](O)[C@H](O)[C@H]1O)[C@H]1CC[C@H]2[C@@H]3[C@H](O)C[C@@H]4C[C@H](O)CC[C@]4(C)[C@H]3CC[C@]12C; InChIKey ZTJBLIAPAIPNJE-BWGRGVIUSA-M; synonyms 1-O-(3alpha,7alpha-dihydroxy-24-oxo-5beta-cholan-24-yl)-beta-D-glucopyranuronate; 1-O-[(3alpha,5beta,7alpha)-3,7-dihydroxy-24-oxocholan-24-yl]-beta-D-glucopyranuronate; CDCA-24G(1-); ChEBI 136899; reaction: UDPglucuronate + Chenodiol <=> UDP + chenodeoxycholoyl-24-O-(beta-D-glucuronate) (rxn53385)
choloyl-24-O-(beta-D-glucuronate) (cpd37623): formula C30H47O11, charge -1; SMILES C[C@H](CCC(=O)O[C@@H]1O[C@H](C(=O)[O-])[C@@H](O)[C@H](O)[C@H]1O)[C@H]1CC[C@H]2[C@@H]3[C@H](O)C[C@@H]4C[C@H](O)CC[C@]4(C)[C@H]3C[C@H](O)[C@]12C; InChIKey AIUGVBWFKAVAIZ-SXYQVCRBSA-M; synonyms 1-O-(3alpha,7alpha,12alpha-trihydroxy-24-oxo-5beta-cholan-24-yl)-beta-D-glucopyranuronate; 1-O-[(3alpha,5beta,7alpha,12alpha)-3,7,12-trihydroxy-24-oxocholan-24-yl]-beta-D-glucopyranuronate; CA-24G(1-); ChEBI 136900; reaction: UDPglucuronate + Cholate <=> UDP + choloyl-24-O-(beta-D-glucuronate) (rxn53386)
deoxycholoyl-24-O-(beta-D-glucuronate) (cpd37624): formula C30H47O10, charge -1; SMILES C[C@H](CCC(=O)O[C@@H]1O[C@H](C(=O)[O-])[C@@H](O)[C@H](O)[C@H]1O)[C@H]1CC[C@H]2[C@@H]3CC[C@@H]4C[C@H](O)CC[C@]4(C)[C@H]3C[C@H](O)[C@]12C; InChIKey MZVCLCMWDVOQAH-GYSLYLNXSA-M; synonyms 1-O-(3alpha,12alpha-dihydroxy-24-oxo-5beta-cholan-24-yl)-beta-D-glucopyranuronate; 1-O-[(3alpha,5beta,12alpha)-3,12-dihydroxy-24-oxocholan-24-yl]-beta-D-glucopyranuronate; DCA-24G(1-); ChEBI 136901; reaction: UDPglucuronate + Deoxycholate <=> UDP + deoxycholoyl-24-O-(beta-D-glucuronate) (rxn53387)
lithocholoyl-24-O-(beta-D-glucuronate) (cpd37625): formula C30H47O9, charge -1; SMILES C[C@H](CCC(=O)O[C@@H]1O[C@H](C(=O)[O-])[C@@H](O)[C@H](O)[C@H]1O)[C@H]1CC[C@H]2[C@@H]3CC[C@@H]4C[C@H](O)CC[C@]4(C)[C@H]3CC[C@]12C; InChIKey YRGNGOBHHWKRFH-VYACWCJYSA-M; synonyms 1-O-(3alpha-hydroxy-24-oxo-5beta-cholan-24-yl)-beta-D-glucopyranuronate; 1-O-[(3alpha,5beta)-3-hydroxy-24-oxocholan-24-yl]-beta-D-glucopyranuronate; LCA-24G(1-); ChEBI 136902; reaction: UDPglucuronate + Lithocholate <=> UDP + lithocholoyl-24-O-(beta-D-glucuronate) (rxn53388)
hyodeoxycholoyl-24-O-(beta-D-glucuronate) (cpd37626): formula C30H47O10, charge -1; SMILES C[C@H](CCC(=O)O[C@@H]1O[C@H](C(=O)[O-])[C@@H](O)[C@H](O)[C@H]1O)[C@H]1CC[C@H]2[C@@H]3C[C@H](O)[C@@H]4C[C@H](O)CC[C@]4(C)[C@H]3CC[C@]12C; InChIKey GSKDKHGYQRRKMF-HHUAQUJWSA-M; synonyms 1-O-(3alpha,6alpha-dihydroxy-24-oxo-5beta-cholan-24-yl)-beta-D-glucopyranuronate; 1-O-[(3alpha,5beta,6alpha)-3,6-dihydroxy-24-oxocholan-24-yl]-beta-D-glucopyranuronate; HDCA-24G(1-); ChEBI 136903; reaction: UDPglucuronate + Hyodeoxycholate <=> UDP + hyodeoxycholoyl-24-O-(beta-D-glucuronate) (rxn53389)
hyocholoyl-24-O-(beta-D-glucuronate) (cpd37627): formula C30H47O11, charge -1; SMILES C[C@H](CCC(=O)O[C@@H]1O[C@H](C(=O)[O-])[C@@H](O)[C@H](O)[C@H]1O)[C@H]1CC[C@H]2[C@@H]3[C@H](O)[C@H](O)[C@@H]4C[C@H](O)CC[C@]4(C)[C@H]3CC[C@]12C; InChIKey XPBXRQXFXJGCIA-RAJUUOCTSA-M; synonyms 1-O-(3alpha,6alpha,7alpha-trihydroxy-24-oxo-5beta-cholan-24-yl)-beta-D-glucopyranuronate; 1-O-[(3alpha,5beta,6alpha,7alpha)-3,6,7-trihydroxy-24-oxocholan-24-yl]-beta-D-glucopyranuronate; HCA-24G(1-); ChEBI 136904; reaction: UDPglucuronate + Hyocholate <=> UDP + hyocholoyl-24-O-(beta-D-glucuronate) (rxn53390)
hyocholate 6-O-(beta-D-glucuronate) (cpd37628): formula C30H46O11, charge -2; SMILES C[C@H](CCC(=O)[O-])[C@H]1CC[C@H]2[C@@H]3[C@H](O)[C@H](O[C@@H]4O[C@H](C(=O)[O-])[C@@H](O)[C@H](O)[C@H]4O)[C@@H]4C[C@H](O)CC[C@]4(C)[C@H]3CC[C@]12C; InChIKey XVNRNIWARCALGY-UAUNMXJXSA-L; synonyms (3alpha,5beta,6alpha,7alpha)-6-(beta-D-glucopyranuronosyloxy)-3,7-dihydroxycholan-24-oate; 6alpha-(beta-D-glucopyranuronosyloxy)-3alpha,7alpha-dihydroxy-5beta-cholan-24-oate; HCA-6G(2-); ChEBI 136906; reaction: UDPglucuronate + Hyocholate <=> UDP + H+ + hyocholate 6-O-(beta-D-glucuronate) (rxn53392)
an O-(S-[(7S)-hydroxy-C2-C8-saturated long-chain fatty acyl]pantetheine-4'-phosphoryl)-L-serine residue (cpd37629): formula C22H39N3O10PR3S, charge 0; SMILES *C[C@@H](O)CCCCCC(=O)SCCNC(=O)CCNC(=O)[C@H](O)C(C)(C)COP(=O)([O-])OC[C@H]([NH2+]*)C(*)=O; ChEBI 136907
a (7R,8R)-7,8-dihydroxy-C2-C8-saturated long-chain fatty acyl pantetheine-4-phosphorylserine residue (cpd37630): formula C22H39N3O11PR3S, charge 0; SMILES *[NH2+][C@@H](COP(=O)([O-])OCC(C)(C)[C@@H](O)C(=O)NCCC(=O)NCCSC(=O)CCCCC[C@@H](O)[C@@H](*)O)C(*)=O; ChEBI 136908
N-(4-aminobutylidene)-L-lysine residue (cpd37631): formula C10H22N3OR2, charge 3; SMILES *[NH2+][C@@H](CCCC[NH+]=CCCC[NH3+])C(*)=O; ChEBI 136911
a monoacylglycerophospholipid (cpd37633): formula C3H5O6PR3, charge -1; SMILES *OC[C@H](COP(=O)([O-])O*)O*; synonyms lysoglycerophospholipid; ChEBI 136913; reaction: a glycerophospholipid + a 1,2-diacyl-sn-glycerol <=> a monoacylglycerophospholipid + a triacyl-sn-glycerol (rxn48879)
5alpha-dihydrotestosterone 17-O-[beta-D-glucuronosyl-(1->2)-glucuronate] (cpd37635): formula C31H44O14, charge -2; SMILES C[C@]12CCC(=O)C[C@@H]1CC[C@@H]1[C@@H]2CC[C@]2(C)[C@@H](O[C@@H]3O[C@H](C(=O)[O-])[C@@H](O)[C@H](O)[C@H]3O[C@@H]3O[C@H](C(=O)[O-])[C@@H](O)[C@H](O)[C@H]3O)CC[C@@H]12; InChIKey HCBFNYJWBTZVOD-ZLLOFXDPSA-L; synonyms (5alpha,17beta)-3-oxoandrostan-17-yl 2-O-beta-D-glucopyranuronosyl-beta-D-glucopyranosiduronate; 3-oxo-5alpha-androstan-17beta-yl 2-O-beta-D-glucopyranuronosyl-beta-D-glucopyranosiduronate; 5alpha-dihydrotestosterone 17-[beta-D-glucuronosyl-(1->2)-glucuronate](2-); ChEBI 136916; reaction: UDPglucuronate + 5alpha-dihydrotestosterone 17-O-(beta-D-glucuronate) <=> UDP + H+ + 5alpha-dihydrotestosterone 17-O-[beta-D-glucuronosyl-(1->2)-glucuronate] (rxn53489)
2-hydroxy-17beta-estradiol 3-O-(beta-D-glucuronate) (cpd37636): formula C24H31O9, charge -1; SMILES C[C@]12CC[C@@H]3c4cc(O)c(O[C@@H]5O[C@H](C(=O)[O-])[C@@H](O)[C@H](O)[C@H]5O)cc4CC[C@H]3[C@@H]1CC[C@@H]2O; InChIKey JHQREQGUZKWDML-OBRRSLBQSA-M; synonyms (17beta)-2,17-dihydroxyestra-1,3,5(10)-trien-3-yl beta-D-glucopyranosiduronate; 2,17beta-dihydroxyestra-1,3,5(10)-trien-3-yl beta-D-glucopyranosiduronate; 2-OHE2 3G(1-); 2-hydroxy-17beta-estradiol 3-(beta-D-glucuronide)(1-); 2-hydroxy-17beta-estradiol 3-beta-glucuronide(1-); 2-hydroxy-17beta-estradiol 3-glucuronide(1-); ChEBI 136931; reaction: UDPglucuronate + 2-OH-Estradiol <=> UDP + H+ + 2-hydroxy-17beta-estradiol 3-O-(beta-D-glucuronate) (rxn53401)
17beta-estradiol 2-O-(beta-D-glucuronate) (cpd37637): formula C24H31O9, charge -1; SMILES C[C@]12CC[C@@H]3c4cc(O[C@@H]5O[C@H](C(=O)[O-])[C@@H](O)[C@H](O)[C@H]5O)c(O)cc4CC[C@H]3[C@@H]1CC[C@@H]2O; InChIKey JWRIQYSRJXLEHG-OBRRSLBQSA-M; synonyms (17beta)-3,17-dihydroxyestra-1,3,5(10)-trien-2-yl beta-D-glucopyranosiduronate; 2-OHE2 2G(1-); 2-hydroxy-17beta-estradiol 2-(beta-D-glucuronide)(1-); 2-hydroxy-17beta-estradiol 2-beta-glucuronide(1-); 2-hydroxy-17beta-estradiol 2-glucuronide; 3,17beta-dihydroxyestra-1,3,5(10)-trien-2-yl beta-D-glucopyranosiduronate; ChEBI 136933; reaction: UDPglucuronate + 2-OH-Estradiol <=> UDP + H+ + 17beta-estradiol 2-O-(beta-D-glucuronate) (rxn53405)
4-hydroxy-17beta-estradiol 3-O-(beta-D-glucuronate) (cpd37638): formula C24H31O9, charge -1; SMILES C[C@]12CC[C@@H]3c4ccc(O[C@@H]5O[C@H](C(=O)[O-])[C@@H](O)[C@H](O)[C@H]5O)c(O)c4CC[C@H]3[C@@H]1CC[C@@H]2O; InChIKey HGCOILRQOIIUJW-ICTMVFLBSA-M; synonyms (17beta)-4,17-dihydroxyestra-1(10),2,4-trien-3-yl beta-D-glucopyranosiduronate; 4,17beta-dihydroxyestra-1(10),2,4-trien-3-yl beta-D-glucopyranosiduronate; 4-OHE2 3G(1-); 4-hydroxy-17beta-estradiol 3-(beta-D-glucuronide)(1-); 4-hydroxy-17beta-estradiol 3-beta-glucuronide(1-); 4-hydroxy-17beta-estradiol 3-glucuronide(1-); ChEBI 136936; reaction: UDPglucuronate + 4-OH-Estradiol <=> UDP + H+ + 4-hydroxy-17beta-estradiol 3-O-(beta-D-glucuronate) (rxn53406)
17beta-estradiol 4-O-(beta-D-glucuronate) (cpd37639): formula C24H31O9, charge -1; SMILES C[C@]12CC[C@@H]3c4ccc(O)c(O[C@@H]5O[C@H](C(=O)[O-])[C@@H](O)[C@H](O)[C@H]5O)c4CC[C@H]3[C@@H]1CC[C@@H]2O; InChIKey YQYZVYZSWJLJHS-WJXPAFDLSA-M; synonyms (17beta)-3,17-dihydroxyestra-1(10),2,4-trien-4-yl beta-D-glucopyranosiduronate; 3,17beta-dihydroxyestra-1(10),2,4-trien-4-yl beta-D-glucopyranosiduronate; 4-OHE2 4G(1-); 4-hydroxy-17beta-estradiol 4-(beta-D-glucuronide)(1-); 4-hydroxy-17beta-estradiol 4-beta-glucuronide(1-); 4-hydroxy-17beta-estradiol 4-glucuronide(1-); ChEBI 136937; reaction: UDPglucuronate + 4-OH-Estradiol <=> UDP + H+ + 17beta-estradiol 4-O-(beta-D-glucuronate) (rxn53407)
lithocholoyl-3-O-(beta-D-glucuronate) (cpd37640): formula C30H46O9, charge -2; SMILES C[C@H](CCC(=O)[O-])[C@H]1CC[C@H]2[C@@H]3CC[C@@H]4C[C@H](O[C@@H]5O[C@H](C(=O)[O-])[C@@H](O)[C@H](O)[C@H]5O)CC[C@]4(C)[C@H]3CC[C@]12C; InChIKey GIQXKAXWRLHLDD-VYACWCJYSA-L; synonyms (3alpha,5beta)-3-(beta-D-glucopyranuronosyloxy)cholan-24-oate; 3alpha-(beta-D-glucopyranuronosyloxy)-5beta-cholan-24-oate; LCA-3G(2-); lithocholate 3-beta-D-glucuronide(2-); lithocholate 3-beta-glucuronide(2-); lithocholate 3-glucuronide(2-); ChEBI 136965; reaction: UDPglucuronate + Lithocholate <=> UDP + H+ + lithocholoyl-3-O-(beta-D-glucuronate) (rxn53404)
2-hydroxyestrone 3-O-(beta-D-glucuronate) (cpd37641): formula C24H29O9, charge -1; SMILES C[C@]12CC[C@@H]3c4cc(O)c(O[C@@H]5O[C@H](C(=O)[O-])[C@@H](O)[C@H](O)[C@H]5O)cc4CC[C@H]3[C@@H]1CCC2=O; InChIKey OSGKEDCKMGOZOQ-FKYASPJISA-M; synonyms 2-OHE1 3G(1-); 2-hydroxy-17-oxoestra-1,3,5(10)-trien-3-yl beta-D-glucopyranosiduronate; 2-hydroxyestrone 3-beta-D-glucuronide(1-); 2-hydroxyestrone 3-beta-glucuronide(1-); 2-hydroxyestrone 3-glucuronide(1-); ChEBI 136967; reaction: UDPglucuronate + 2-Hydroxyestrone <=> UDP + H+ + 2-hydroxyestrone 3-O-(beta-D-glucuronate) (rxn53409)
4-hydroxyestrone 3-O-(beta-D-glucuronate) (cpd37642): formula C24H29O9, charge -1; SMILES C[C@]12CC[C@@H]3c4ccc(O[C@@H]5O[C@H](C(=O)[O-])[C@@H](O)[C@H](O)[C@H]5O)c(O)c4CC[C@H]3[C@@H]1CCC2=O; InChIKey QAOFTFHHOWYCDI-WOKPNQEWSA-M; synonyms 4-OHE1 3G(1-); 4-hydroxy-17-oxoestra-1,3,5(10)-trien-3-yl beta-D-glucopyranosiduronate; 4-hydroxyestrone 3-beta-D-glucuronide(1-); 4-hydroxyestrone 3-beta-glucuronide(1-); 4-hydroxyestrone 3-glucuronide(1-); ChEBI 136969; reaction: UDPglucuronate + 4-hydroxyestrone <=> UDP + H+ + 4-hydroxyestrone 3-O-(beta-D-glucuronate) (rxn53410)
estrone 4-O-(beta-D-glucuronate) (cpd37643): formula C24H29O9, charge -1; SMILES C[C@]12CC[C@@H]3c4ccc(O)c(O[C@@H]5O[C@H](C(=O)[O-])[C@@H](O)[C@H](O)[C@H]5O)c4CC[C@H]3[C@@H]1CCC2=O; InChIKey XSEHSKUBWMKIFT-ATASCAFHSA-M; synonyms 3-hydroxy-17-oxoestra-1,3,5(10)-trien-4-yl beta-D-glucopyranosiduronate; 4-hydroxyestrone 4-beta-D-glucuronide(1-); 4-hydroxyestrone 4-beta-glucuronide(1-); 4-hydroxyestrone 4-glucuronide(1-); 4OHE1 4G(1-); ChEBI 136970; reaction: UDPglucuronate + 4-hydroxyestrone <=> UDP + H+ + estrone 4-O-(beta-D-glucuronate) (rxn53412)
4-methoxyestrone 3-O-(beta-D-glucuronate) (cpd37645): formula C25H31O9, charge -1; SMILES COc1c(O[C@@H]2O[C@H](C(=O)[O-])[C@@H](O)[C@H](O)[C@H]2O)ccc2c1CC[C@@H]1[C@@H]2CC[C@]2(C)C(=O)CC[C@@H]12; InChIKey ULHTYWWLVUWDHV-RQKNUILLSA-M; synonyms 4-MeOE1 3G(1-); 4-methoxy-17-oxoestra-1,3,5(10)-trien-3-yl beta-D-glucopyranosiduronate; 4-methoxyestrone 3-beta-D-glucuronide(1-); 4-methoxyestrone 3-beta-glucuronide(1-); 4-methoxyestrone 3-glucuronide(1-); ChEBI 136973; reaction: UDPglucuronate + 4-methoxyestrone <=> UDP + H+ + 4-methoxyestrone 3-O-(beta-D-glucuronate) (rxn53414)